# UDP-glucose:N-demethylansamitocin-P-3 beta-D-glucosyltransferase
KEGG reaction R09857

Equation
UDP-glucose + N-Demethylansamitocin P-3 <=> UDP + Ansamitocinoside P-3

Compounds
UDP (C00015, C9H14N2O12P2)
UDP-glucose (C00029, C15H24N2O17P2)
N-Demethylansamitocin P-3 (C20138, C31H41ClN2O9)
Ansamitocinoside P-3 (C20139, C37H51ClN2O14)

Substrate-product pairs
UDP / UDP-glucose (RC00005)
N-Demethylansamitocin P-3 / Ansamitocinoside P-3 (RC02843)

Pathways
Biosynthesis of ansamycins (map01051)
Biosynthesis of secondary metabolites (map01110)

Enzymes
(EC 2.4.1.-)

Orthologs
N-glycosyltransferase (asm25, K16039)
